Regulon: Glycine regulon
Species: Bacillus cereus ATCC 14579
Database: RegPrecise 3
Biological process: Glycine metabolism
Effector: Glycine
Regulator family: RF00504
Regulog: Glycine - Bacillales
Regulator type: RNA regulatory element
Size: 1 genes in 1 operons
Method: comparative genomics reconstruction; positions are relative to the first gene's start codon

Regulated operons:
Operon glyP
  Element: GATGAACCATTCAGG... at -330 (score 36.8); GGGACGAATCTCTGG... at -228 (score 60.1)
  glyP (BC2317): Sodium/glycine symporter GlyP
